SSH1 (Homo sapiens): relations recorded in PhosphoSitePlus

SSH1 has its phosphorylation controlled by AKT1 [PMID 25100728]; PRKD1 [PMID 15159416, 19329994, 19567672, 20164059, 20686112, 20815410 and 18 more]; PRKD2 [PMID 15159416, 19329994, 19567672, 20164059, 20686112, 20815410 and 17 more].